Pathway: L-arginine biosynthesis
Organism: Paracidovorax citrulli (strain AAC00-1) (Acidovorax citrulli)

Class: Amino-acid biosynthesis

Sub-pathway: L-arginine from L-ornithine and carbamoyl phosphate
Step 1 of 3: Ornithine carbamoyltransferase, gene argF (Aave_1163), UniProt A1TLB7, EC 2.1.3.3
  carbamoyl phosphate + L-ornithine = L-citrulline + phosphate + H(+) [RHEA:19513]
  Location: Cytoplasm
  Evidence for the pathway: by sequence model
Step 2 of 3: Argininosuccinate synthase, gene argG (Aave_1856), UniProt A1TNA2, EC 6.3.4.5
  L-citrulline + L-aspartate + ATP = 2-(N(omega)-L-arginino)succinate + AMP + diphosphate + H(+) [RHEA:10932]
  Location: Cytoplasm
  Evidence for the pathway: by sequence model
Step 3 of 3: Argininosuccinate lyase, gene argH (Aave_1949), UniProt A1TNJ5, EC 4.3.2.1
  2-(N(omega)-L-arginino)succinate = fumarate + L-arginine [RHEA:24020]
  Location: Cytoplasm
  Evidence for the pathway: by sequence model

Sub-pathway: N(2)-acetyl-L-ornithine from L-glutamate
Step 2 of 4: Acetylglutamate kinase, gene argB (Aave_4139), UniProt A1TUP2, EC 2.7.2.8
  N-acetyl-L-glutamate + ATP = N-acetyl-L-glutamyl 5-phosphate + ADP [RHEA:14629]
  Location: Cytoplasm
  Evidence for the pathway: by sequence model
